S-(1,2-dichlorovinyl)cysteine (part 8 of 20)
Homo sapiens, Comparative Toxicogenomics Database, MeSH C039961

- [S-(1,2-dichlorovinyl)cysteine affects the susceptibility to Lipopolysaccharides] which results in increased expression of GPR82 mRNA (PMID 35811015)
- [S-(1,2-dichlorovinyl)cysteine co-treated with Lipopolysaccharides] results in decreased expression of GPR82 mRNA (PMID 35811015)
- [S-(1,2-dichlorovinyl)cysteine affects the susceptibility to Lipopolysaccharides] which results in increased expression of GPR88 mRNA (PMID 35811015)
- [S-(1,2-dichlorovinyl)cysteine co-treated with Lipopolysaccharides] results in decreased expression of GPR88 mRNA (PMID 35811015)
- [S-(1,2-dichlorovinyl)cysteine affects the susceptibility to Lipopolysaccharides] which results in increased expression of GPRC5A mRNA (PMID 35811015)
- [S-(1,2-dichlorovinyl)cysteine co-treated with Lipopolysaccharides] results in increased expression of GPRC5A mRNA (PMID 35811015)
- S-(1,2-dichlorovinyl)cysteine inhibits the reaction [Lipopolysaccharides results in increased expression of GPRC5B mRNA] (PMID 35811015)
- [S-(1,2-dichlorovinyl)cysteine co-treated with Lipopolysaccharides] results in decreased expression of GPRC5C mRNA (PMID 35811015)
- [S-(1,2-dichlorovinyl)cysteine co-treated with Lipopolysaccharides] results in increased expression of GPRC5D-AS1 mRNA (PMID 35811015)
- [S-(1,2-dichlorovinyl)cysteine affects the susceptibility to Lipopolysaccharides] which results in increased expression of GPRC6A mRNA (PMID 35811015)
- [S-(1,2-dichlorovinyl)cysteine co-treated with Lipopolysaccharides] results in increased expression of GPRC6A mRNA (PMID 35811015)
- [S-(1,2-dichlorovinyl)cysteine affects the susceptibility to Lipopolysaccharides] which results in increased expression of GPRIN3 mRNA (PMID 35811015)
- [S-(1,2-dichlorovinyl)cysteine co-treated with Lipopolysaccharides] results in decreased expression of GPRIN3 mRNA (PMID 35811015)
- [S-(1,2-dichlorovinyl)cysteine co-treated with Lipopolysaccharides] results in decreased expression of GPT2 mRNA (PMID 35811015)
- [S-(1,2-dichlorovinyl)cysteine affects the susceptibility to Lipopolysaccharides] which results in increased expression of GPX8 mRNA (PMID 35811015)
- [S-(1,2-dichlorovinyl)cysteine co-treated with Lipopolysaccharides] results in decreased expression of GPX8 mRNA (PMID 35811015)
- [S-(1,2-dichlorovinyl)cysteine affects the susceptibility to Lipopolysaccharides] which results in increased expression of GRAMD1A mRNA (PMID 35811015)
- [S-(1,2-dichlorovinyl)cysteine co-treated with Lipopolysaccharides] results in decreased expression of GRAMD4 mRNA (PMID 35811015)
- [S-(1,2-dichlorovinyl)cysteine affects the susceptibility to Lipopolysaccharides] which results in increased expression of GRAP2 mRNA (PMID 35811015)
- [S-(1,2-dichlorovinyl)cysteine co-treated with Lipopolysaccharides] results in decreased expression of GRAP2 mRNA (PMID 35811015)
- S-(1,2-dichlorovinyl)cysteine inhibits the reaction [Lipopolysaccharides results in increased expression of GRASP mRNA] (PMID 35811015)
- [S-(1,2-dichlorovinyl)cysteine affects the susceptibility to Lipopolysaccharides] which results in increased expression of GRB10 mRNA (PMID 35811015)
- S-(1,2-dichlorovinyl)cysteine inhibits the reaction [Lipopolysaccharides results in decreased expression of GREB1 mRNA] (PMID 35811015)
- [S-(1,2-dichlorovinyl)cysteine affects the susceptibility to Lipopolysaccharides] which results in increased expression of GREB1L mRNA (PMID 35811015)
- [S-(1,2-dichlorovinyl)cysteine affects the susceptibility to Lipopolysaccharides] which results in increased expression of GREM1 mRNA (PMID 35811015)
- [S-(1,2-dichlorovinyl)cysteine co-treated with Lipopolysaccharides] results in decreased expression of GREM1 mRNA (PMID 35811015)
- S-(1,2-dichlorovinyl)cysteine inhibits the reaction [Lipopolysaccharides results in increased expression of GRIA3 mRNA] (PMID 35811015)
- [S-(1,2-dichlorovinyl)cysteine affects the susceptibility to Lipopolysaccharides] which results in increased expression of GRIP2 mRNA (PMID 35811015)
- [S-(1,2-dichlorovinyl)cysteine co-treated with Lipopolysaccharides] results in decreased expression of GRIP2 mRNA (PMID 35811015)
- [S-(1,2-dichlorovinyl)cysteine affects the susceptibility to Lipopolysaccharides] which results in increased expression of GRK3 mRNA (PMID 35811015)
- [S-(1,2-dichlorovinyl)cysteine affects the susceptibility to Lipopolysaccharides] which results in increased expression of GRM1 mRNA (PMID 35811015)
- [S-(1,2-dichlorovinyl)cysteine co-treated with Lipopolysaccharides] results in decreased expression of GRM4 mRNA (PMID 35811015)
- [S-(1,2-dichlorovinyl)cysteine affects the susceptibility to Lipopolysaccharides] which results in increased expression of GRM5 mRNA (PMID 35811015)
- [S-(1,2-dichlorovinyl)cysteine co-treated with Lipopolysaccharides] results in increased expression of GRM8 mRNA (PMID 35811015)
- [S-(1,2-dichlorovinyl)cysteine affects the susceptibility to Lipopolysaccharides] which results in increased expression of GSDMC mRNA (PMID 35811015)
- [S-(1,2-dichlorovinyl)cysteine co-treated with Lipopolysaccharides] results in increased expression of GSEC mRNA (PMID 35811015)
- [S-(1,2-dichlorovinyl)cysteine co-treated with Lipopolysaccharides] results in decreased expression of GSG1L mRNA (PMID 35811015)
- [S-(1,2-dichlorovinyl)cysteine affects the susceptibility to Lipopolysaccharides] which results in increased expression of GSR mRNA (PMID 35811015)
- S-(1,2-dichlorovinyl)cysteine inhibits the reaction [Lipopolysaccharides results in decreased expression of GSTM2 mRNA] (PMID 35811015)
- [S-(1,2-dichlorovinyl)cysteine co-treated with Lipopolysaccharides] results in increased expression of GSTM3 mRNA (PMID 35811015)
- [S-(1,2-dichlorovinyl)cysteine affects the susceptibility to Lipopolysaccharides] which results in increased expression of GTF2IP20 mRNA (PMID 35811015)
- [S-(1,2-dichlorovinyl)cysteine affects the susceptibility to Lipopolysaccharides] which results in increased expression of GTF2IP7 mRNA (PMID 35811015)
- [S-(1,2-dichlorovinyl)cysteine co-treated with Lipopolysaccharides] results in increased expression of GTF2IP7 mRNA (PMID 35811015)
- S-(1,2-dichlorovinyl)cysteine inhibits the reaction [Lipopolysaccharides results in increased expression of GUCY1A1 mRNA] (PMID 35811015)
- S-(1,2-dichlorovinyl)cysteine inhibits the reaction [Lipopolysaccharides results in increased expression of GUCY1A2 mRNA] (PMID 35811015)
- S-(1,2-dichlorovinyl)cysteine inhibits the reaction [Lipopolysaccharides results in increased expression of GUCY1B1 mRNA] (PMID 35811015)
- [S-(1,2-dichlorovinyl)cysteine affects the susceptibility to Lipopolysaccharides] which results in increased expression of GVINP1 mRNA (PMID 35811015)
- [S-(1,2-dichlorovinyl)cysteine affects the susceptibility to Lipopolysaccharides] which results in increased expression of GYG2 mRNA (PMID 35811015)
- [S-(1,2-dichlorovinyl)cysteine co-treated with Lipopolysaccharides] results in decreased expression of GYG2 mRNA (PMID 35811015)
- [S-(1,2-dichlorovinyl)cysteine affects the susceptibility to Lipopolysaccharides] which results in increased expression of H1-4 mRNA (PMID 35811015)
- [S-(1,2-dichlorovinyl)cysteine co-treated with Lipopolysaccharides] results in increased expression of H1-5 mRNA (PMID 35811015)
- [S-(1,2-dichlorovinyl)cysteine co-treated with Lipopolysaccharides] results in increased expression of H1-6 mRNA (PMID 35811015)
- [S-(1,2-dichlorovinyl)cysteine affects the susceptibility to Lipopolysaccharides] which results in increased expression of H2AC11 mRNA (PMID 35811015)
- [S-(1,2-dichlorovinyl)cysteine co-treated with Lipopolysaccharides] results in increased expression of H2AC15 mRNA (PMID 35811015)
- [S-(1,2-dichlorovinyl)cysteine co-treated with Lipopolysaccharides] results in increased expression of H2AC18 mRNA (PMID 35811015)
- [S-(1,2-dichlorovinyl)cysteine co-treated with Lipopolysaccharides] results in increased expression of H2BC17 mRNA (PMID 35811015)
- [S-(1,2-dichlorovinyl)cysteine affects the susceptibility to Lipopolysaccharides] which results in increased expression of H2BC18 mRNA (PMID 35811015)
- [S-(1,2-dichlorovinyl)cysteine co-treated with Lipopolysaccharides] results in increased expression of H2BC18 mRNA (PMID 35811015)
- [S-(1,2-dichlorovinyl)cysteine affects the susceptibility to Lipopolysaccharides] which results in increased expression of H2BC26 mRNA (PMID 35811015)
- [S-(1,2-dichlorovinyl)cysteine co-treated with Lipopolysaccharides] results in increased expression of H2BP2 mRNA (PMID 35811015)
- [S-(1,2-dichlorovinyl)cysteine affects the susceptibility to Lipopolysaccharides] which results in increased expression of H2BW3P mRNA (PMID 35811015)
- [S-(1,2-dichlorovinyl)cysteine affects the susceptibility to Lipopolysaccharides] which results in increased expression of H3C13 mRNA (PMID 35811015)
- [S-(1,2-dichlorovinyl)cysteine affects the susceptibility to Lipopolysaccharides] which results in increased expression of H3C6 mRNA (PMID 35811015)
- [S-(1,2-dichlorovinyl)cysteine affects the susceptibility to Lipopolysaccharides] which results in increased expression of H4C3 mRNA (PMID 35811015)
- [S-(1,2-dichlorovinyl)cysteine co-treated with Lipopolysaccharides] results in increased expression of H4C3 mRNA (PMID 35811015)
- [S-(1,2-dichlorovinyl)cysteine affects the susceptibility to Lipopolysaccharides] which results in increased expression of HAND1 mRNA (PMID 35811015)
- [S-(1,2-dichlorovinyl)cysteine affects the susceptibility to Lipopolysaccharides] which results in increased expression of HAND2 mRNA (PMID 35811015)
- [S-(1,2-dichlorovinyl)cysteine co-treated with Lipopolysaccharides] results in decreased expression of HAND2 mRNA (PMID 35811015)
- S-(1,2-dichlorovinyl)cysteine inhibits the reaction [Lipopolysaccharides results in increased expression of HAPLN3 mRNA] (PMID 35811015)
- [S-(1,2-dichlorovinyl)cysteine affects the susceptibility to Lipopolysaccharides] which results in increased expression of HAVCR1 mRNA (PMID 35811015)
- [S-(1,2-dichlorovinyl)cysteine affects the susceptibility to Lipopolysaccharides] which results in increased expression of HAVCR2 mRNA (PMID 35811015)
- [S-(1,2-dichlorovinyl)cysteine co-treated with Lipopolysaccharides] results in decreased expression of HCAR1 mRNA (PMID 35811015)
- [S-(1,2-dichlorovinyl)cysteine affects the susceptibility to Lipopolysaccharides] which results in increased expression of HCAR2 mRNA (PMID 35811015)
- [S-(1,2-dichlorovinyl)cysteine co-treated with Lipopolysaccharides] results in increased expression of HCAR2 mRNA (PMID 35811015)
- [S-(1,2-dichlorovinyl)cysteine affects the susceptibility to Lipopolysaccharides] which results in increased expression of HCAR3 mRNA (PMID 35811015)
- [S-(1,2-dichlorovinyl)cysteine co-treated with Lipopolysaccharides] results in increased expression of HCAR3 mRNA (PMID 35811015)
- [S-(1,2-dichlorovinyl)cysteine co-treated with Lipopolysaccharides] results in increased expression of HCG20 mRNA (PMID 35811015)
- [S-(1,2-dichlorovinyl)cysteine affects the susceptibility to Lipopolysaccharides] which results in increased expression of HCG4B mRNA (PMID 35811015)
- [S-(1,2-dichlorovinyl)cysteine co-treated with Lipopolysaccharides] results in increased expression of HCG4B mRNA (PMID 35811015)
- [S-(1,2-dichlorovinyl)cysteine affects the susceptibility to Lipopolysaccharides] which results in increased expression of HCK mRNA (PMID 35811015)
- [S-(1,2-dichlorovinyl)cysteine co-treated with Lipopolysaccharides] results in decreased expression of HCN2 mRNA (PMID 35811015)
- S-(1,2-dichlorovinyl)cysteine inhibits the reaction [Lipopolysaccharides results in increased expression of HCN4 mRNA] (PMID 35811015)
- [S-(1,2-dichlorovinyl)cysteine affects the susceptibility to Lipopolysaccharides] which results in increased expression of HDAC5 mRNA (PMID 35811015)
- [S-(1,2-dichlorovinyl)cysteine affects the susceptibility to Lipopolysaccharides] which results in increased expression of HDHD3 mRNA (PMID 35811015)
- [S-(1,2-dichlorovinyl)cysteine affects the susceptibility to Lipopolysaccharides] which results in increased expression of HEATR9 mRNA (PMID 35811015)
- [S-(1,2-dichlorovinyl)cysteine co-treated with Lipopolysaccharides] results in increased expression of HEATR9 mRNA (PMID 35811015)
- [S-(1,2-dichlorovinyl)cysteine affects the susceptibility to Lipopolysaccharides] which results in increased expression of HECW2 mRNA (PMID 35811015)
- [S-(1,2-dichlorovinyl)cysteine affects the susceptibility to Lipopolysaccharides] which results in increased expression of HELZ2 mRNA (PMID 35811015)
- [S-(1,2-dichlorovinyl)cysteine affects the susceptibility to Lipopolysaccharides] which results in increased expression of HEPACAM2 mRNA (PMID 35811015)
- [S-(1,2-dichlorovinyl)cysteine co-treated with Lipopolysaccharides] results in increased expression of HEPACAM2 mRNA (PMID 35811015)
- [S-(1,2-dichlorovinyl)cysteine affects the susceptibility to Lipopolysaccharides] which results in increased expression of HEPHL1 mRNA (PMID 35811015)
- S-(1,2-dichlorovinyl)cysteine inhibits the reaction [Lipopolysaccharides results in increased expression of HERC5 mRNA] (PMID 35811015)
- [S-(1,2-dichlorovinyl)cysteine affects the susceptibility to Lipopolysaccharides] which results in increased expression of HERC6 mRNA (PMID 35811015)
- S-(1,2-dichlorovinyl)cysteine inhibits the reaction [Lipopolysaccharides results in increased expression of HES4 mRNA] (PMID 35811015)
- [S-(1,2-dichlorovinyl)cysteine affects the susceptibility to Lipopolysaccharides] which results in increased expression of HEXA-AS1 mRNA (PMID 35811015)
- S-(1,2-dichlorovinyl)cysteine inhibits the reaction [Lipopolysaccharides results in increased expression of HEY1 mRNA] (PMID 35811015)
- [S-(1,2-dichlorovinyl)cysteine affects the susceptibility to Lipopolysaccharides] which results in increased expression of HEY2 mRNA (PMID 35811015)
- [S-(1,2-dichlorovinyl)cysteine co-treated with Lipopolysaccharides] results in decreased expression of HEY2 mRNA (PMID 35811015)
- [S-(1,2-dichlorovinyl)cysteine co-treated with Lipopolysaccharides] results in increased expression of HGD mRNA (PMID 35811015)
- [S-(1,2-dichlorovinyl)cysteine co-treated with Lipopolysaccharides] results in decreased expression of HGF mRNA (PMID 35811015)
- [S-(1,2-dichlorovinyl)cysteine affects the susceptibility to Lipopolysaccharides] which results in increased expression of HHEX mRNA (PMID 35811015)
- [S-(1,2-dichlorovinyl)cysteine co-treated with Lipopolysaccharides] results in decreased expression of HHEX mRNA (PMID 35811015)
- S-(1,2-dichlorovinyl)cysteine inhibits the reaction [Lipopolysaccharides results in increased expression of HHIP mRNA] (PMID 35811015)
- [S-(1,2-dichlorovinyl)cysteine affects the susceptibility to Lipopolysaccharides] which results in increased expression of HHIP-AS1 mRNA (PMID 35811015)
- [S-(1,2-dichlorovinyl)cysteine affects the susceptibility to Lipopolysaccharides] which results in increased expression of HHLA2 mRNA (PMID 35811015)
- [S-(1,2-dichlorovinyl)cysteine co-treated with Lipopolysaccharides] results in increased expression of HHLA2 mRNA (PMID 35811015)
- S-(1,2-dichlorovinyl)cysteine inhibits the reaction [Lipopolysaccharides results in increased expression of HIC1 mRNA] (PMID 35811015)
- [S-(1,2-dichlorovinyl)cysteine affects the susceptibility to Lipopolysaccharides] which results in increased expression of HIF1A mRNA (PMID 35811015)
- [S-(1,2-dichlorovinyl)cysteine affects the susceptibility to Lipopolysaccharides] which results in increased expression of HIF1A-AS1 mRNA (PMID 35811015)
- [S-(1,2-dichlorovinyl)cysteine co-treated with Lipopolysaccharides] results in increased expression of HIF1A-AS1 mRNA (PMID 35811015)
- [S-(1,2-dichlorovinyl)cysteine affects the susceptibility to Lipopolysaccharides] which results in increased expression of HIGD1AP4 mRNA (PMID 35811015)
- [S-(1,2-dichlorovinyl)cysteine co-treated with Lipopolysaccharides] results in increased expression of HIGD1AP4 mRNA (PMID 35811015)
- [S-(1,2-dichlorovinyl)cysteine affects the susceptibility to Lipopolysaccharides] which results in increased expression of HIGD2B mRNA (PMID 35811015)
- [S-(1,2-dichlorovinyl)cysteine co-treated with Lipopolysaccharides] results in increased expression of HIGD2B mRNA (PMID 35811015)
- [S-(1,2-dichlorovinyl)cysteine affects the susceptibility to Lipopolysaccharides] which results in increased expression of HIP1R mRNA (PMID 35811015)
- [S-(1,2-dichlorovinyl)cysteine affects the susceptibility to Lipopolysaccharides] which results in increased expression of HIVEP2 mRNA (PMID 35811015)
- [S-(1,2-dichlorovinyl)cysteine co-treated with Lipopolysaccharides] results in increased expression of HIVEP2 mRNA (PMID 35811015)
- [S-(1,2-dichlorovinyl)cysteine co-treated with Lipopolysaccharides] results in decreased expression of HK3 mRNA (PMID 35811015)
- S-(1,2-dichlorovinyl)cysteine inhibits the reaction [Lipopolysaccharides results in increased expression of HLA-DQA2 mRNA] (PMID 35811015)
- [S-(1,2-dichlorovinyl)cysteine affects the susceptibility to Lipopolysaccharides] which results in increased expression of HLA-F mRNA (PMID 35811015)
- [S-(1,2-dichlorovinyl)cysteine affects the susceptibility to Lipopolysaccharides] which results in increased expression of HLA-J mRNA (PMID 35811015)
- [S-(1,2-dichlorovinyl)cysteine affects the susceptibility to Lipopolysaccharides] which results in increased expression of HMGB1P3 mRNA (PMID 35811015)
- [S-(1,2-dichlorovinyl)cysteine affects the susceptibility to Lipopolysaccharides] which results in increased expression of HMGB3P32 mRNA (PMID 35811015)
- [S-(1,2-dichlorovinyl)cysteine co-treated with Lipopolysaccharides] results in decreased expression of HMGB3P32 mRNA (PMID 35811015)
- [S-(1,2-dichlorovinyl)cysteine affects the susceptibility to Lipopolysaccharides] which results in increased expression of HMGN1P26 mRNA (PMID 35811015)
- [S-(1,2-dichlorovinyl)cysteine co-treated with Lipopolysaccharides] results in increased expression of HMGN1P26 mRNA (PMID 35811015)
- [S-(1,2-dichlorovinyl)cysteine affects the susceptibility to Lipopolysaccharides] which results in increased expression of HMGN2P46 mRNA (PMID 35811015)
- [S-(1,2-dichlorovinyl)cysteine co-treated with Lipopolysaccharides] results in increased expression of HMGN2P46 mRNA (PMID 35811015)
- S-(1,2-dichlorovinyl)cysteine inhibits the reaction [Lipopolysaccharides results in decreased expression of HMOX1 mRNA] (PMID 35811015)
- [S-(1,2-dichlorovinyl)cysteine affects the susceptibility to Lipopolysaccharides] which results in increased expression of HMSD mRNA (PMID 35811015)
- [S-(1,2-dichlorovinyl)cysteine co-treated with Lipopolysaccharides] results in increased expression of HMSD mRNA (PMID 35811015)
- [S-(1,2-dichlorovinyl)cysteine co-treated with Lipopolysaccharides] results in increased expression of HNF1B mRNA (PMID 35811015)
- [S-(1,2-dichlorovinyl)cysteine affects the susceptibility to Lipopolysaccharides] which results in increased expression of HNMT mRNA (PMID 35811015)
- [S-(1,2-dichlorovinyl)cysteine co-treated with Lipopolysaccharides] results in decreased expression of HNMT mRNA (PMID 35811015)
- [S-(1,2-dichlorovinyl)cysteine affects the susceptibility to Lipopolysaccharides] which results in increased expression of HNRNPA1P27 mRNA (PMID 35811015)
- [S-(1,2-dichlorovinyl)cysteine co-treated with Lipopolysaccharides] results in decreased expression of HNRNPA1P27 mRNA (PMID 35811015)
- [S-(1,2-dichlorovinyl)cysteine affects the susceptibility to Lipopolysaccharides] which results in increased expression of HNRNPCP4 mRNA (PMID 35811015)
- [S-(1,2-dichlorovinyl)cysteine co-treated with Lipopolysaccharides] results in decreased expression of HOPX mRNA (PMID 35811015)
- [S-(1,2-dichlorovinyl)cysteine affects the susceptibility to Lipopolysaccharides] which results in increased expression of HOXA1 mRNA (PMID 35811015)
- [S-(1,2-dichlorovinyl)cysteine affects the susceptibility to Lipopolysaccharides] which results in increased expression of HOXA3 mRNA (PMID 35811015)
- [S-(1,2-dichlorovinyl)cysteine affects the susceptibility to Lipopolysaccharides] which results in increased expression of HOXA7 mRNA (PMID 35811015)
- [S-(1,2-dichlorovinyl)cysteine affects the susceptibility to Lipopolysaccharides] which results in increased expression of HOXB7 mRNA (PMID 35811015)
- [S-(1,2-dichlorovinyl)cysteine affects the susceptibility to Lipopolysaccharides] which results in increased expression of HOXB9 mRNA (PMID 35811015)
- [S-(1,2-dichlorovinyl)cysteine affects the susceptibility to Lipopolysaccharides] which results in increased expression of HOXD10 mRNA (PMID 35811015)
- [S-(1,2-dichlorovinyl)cysteine affects the susceptibility to Lipopolysaccharides] which results in increased expression of HOXD11 mRNA (PMID 35811015)
- [S-(1,2-dichlorovinyl)cysteine affects the susceptibility to Lipopolysaccharides] which results in increased expression of HPCAL4 mRNA (PMID 35811015)
- [S-(1,2-dichlorovinyl)cysteine co-treated with Lipopolysaccharides] results in decreased expression of HPCAL4 mRNA (PMID 35811015)
- [S-(1,2-dichlorovinyl)cysteine affects the susceptibility to Lipopolysaccharides] which results in increased expression of HPD mRNA (PMID 35811015)
- [S-(1,2-dichlorovinyl)cysteine co-treated with Lipopolysaccharides] results in increased expression of HPD mRNA (PMID 35811015)
- [S-(1,2-dichlorovinyl)cysteine affects the susceptibility to Lipopolysaccharides] which results in increased expression of HPS3 mRNA (PMID 35811015)
- [S-(1,2-dichlorovinyl)cysteine co-treated with Lipopolysaccharides] results in decreased expression of HR mRNA (PMID 35811015)
- [S-(1,2-dichlorovinyl)cysteine co-treated with Lipopolysaccharides] results in decreased expression of HRH2 mRNA (PMID 35811015)
- [S-(1,2-dichlorovinyl)cysteine affects the susceptibility to Lipopolysaccharides] which results in increased expression of HS3ST1 mRNA (PMID 35811015)
- [S-(1,2-dichlorovinyl)cysteine co-treated with Lipopolysaccharides] results in decreased expression of HS3ST1 mRNA (PMID 35811015)
- [S-(1,2-dichlorovinyl)cysteine affects the susceptibility to Lipopolysaccharides] which results in increased expression of HS3ST3A1 mRNA (PMID 35811015)
- S-(1,2-dichlorovinyl)cysteine inhibits the reaction [Lipopolysaccharides results in increased expression of HS3ST3B1 mRNA] (PMID 35811015)
- [S-(1,2-dichlorovinyl)cysteine co-treated with Lipopolysaccharides] results in increased expression of HS3ST5 mRNA (PMID 35811015)
- S-(1,2-dichlorovinyl)cysteine inhibits the reaction [Lipopolysaccharides results in increased expression of HS3ST5 mRNA] (PMID 35811015)
- [S-(1,2-dichlorovinyl)cysteine affects the susceptibility to Lipopolysaccharides] which results in increased expression of HSD17B6 mRNA (PMID 35811015)
- [S-(1,2-dichlorovinyl)cysteine affects the susceptibility to Lipopolysaccharides] which results in increased expression of HSD3B7 mRNA (PMID 35811015)
- S-(1,2-dichlorovinyl)cysteine inhibits the reaction [Lipopolysaccharides results in decreased expression of HSPA8P14 mRNA] (PMID 35811015)
- [S-(1,2-dichlorovinyl)cysteine co-treated with Lipopolysaccharides] results in decreased expression of HSPA8P4 mRNA (PMID 35811015)
- [S-(1,2-dichlorovinyl)cysteine co-treated with Lipopolysaccharides] results in increased expression of HSPE1-MOB4 mRNA (PMID 35811015)
- [S-(1,2-dichlorovinyl)cysteine affects the susceptibility to Lipopolysaccharides] which results in increased expression of HTR1B mRNA (PMID 35811015)
- [S-(1,2-dichlorovinyl)cysteine co-treated with Lipopolysaccharides] results in decreased expression of HTR1B mRNA (PMID 35811015)
- [S-(1,2-dichlorovinyl)cysteine affects the susceptibility to Lipopolysaccharides] which results in increased expression of HTRA3 mRNA (PMID 35811015)
- [S-(1,2-dichlorovinyl)cysteine affects the susceptibility to Lipopolysaccharides] which results in increased expression of HUWE1 mRNA (PMID 35811015)
- [S-(1,2-dichlorovinyl)cysteine affects the susceptibility to Lipopolysaccharides] which results in increased expression of HYI-AS1 mRNA (PMID 35811015)
- [S-(1,2-dichlorovinyl)cysteine affects the susceptibility to Lipopolysaccharides] which results in increased expression of IBSP mRNA (PMID 35811015)
- [S-(1,2-dichlorovinyl)cysteine co-treated with Lipopolysaccharides] results in decreased expression of IBSP mRNA (PMID 35811015)
- [S-(1,2-dichlorovinyl)cysteine affects the susceptibility to Lipopolysaccharides] which results in increased expression of ICAM1 mRNA (PMID 35811015)
- [S-(1,2-dichlorovinyl)cysteine affects the susceptibility to Lipopolysaccharides] which results in increased expression of ICAM4 mRNA (PMID 35811015)
- [S-(1,2-dichlorovinyl)cysteine affects the susceptibility to Lipopolysaccharides] which results in increased expression of ID1 mRNA (PMID 35811015)
- [S-(1,2-dichlorovinyl)cysteine co-treated with Lipopolysaccharides] results in decreased expression of ID3 mRNA (PMID 35811015)
- [S-(1,2-dichlorovinyl)cysteine affects the susceptibility to Lipopolysaccharides] which results in increased expression of IDH1 mRNA (PMID 35811015)
- [S-(1,2-dichlorovinyl)cysteine co-treated with Lipopolysaccharides] results in increased expression of IDO1 mRNA (PMID 35811015)
- S-(1,2-dichlorovinyl)cysteine inhibits the reaction [Lipopolysaccharides results in increased expression of IDO1 mRNA] (PMID 35811015)
- [S-(1,2-dichlorovinyl)cysteine affects the susceptibility to Lipopolysaccharides] which results in increased expression of IDO2 mRNA (PMID 35811015)
- [S-(1,2-dichlorovinyl)cysteine co-treated with Lipopolysaccharides] results in increased expression of IDO2 mRNA (PMID 35811015)
- [S-(1,2-dichlorovinyl)cysteine affects the susceptibility to Lipopolysaccharides] which results in increased expression of IER3 mRNA (PMID 35811015)
- [S-(1,2-dichlorovinyl)cysteine affects the susceptibility to Lipopolysaccharides] which results in increased expression of IER3-AS1 mRNA (PMID 35811015)
- [S-(1,2-dichlorovinyl)cysteine affects the susceptibility to Lipopolysaccharides] which results in increased expression of IER5 mRNA (PMID 35811015)
- [S-(1,2-dichlorovinyl)cysteine affects the susceptibility to Lipopolysaccharides] which results in increased expression of IER5L mRNA (PMID 35811015)
- [S-(1,2-dichlorovinyl)cysteine co-treated with Lipopolysaccharides] results in decreased expression of IFFO1 mRNA (PMID 35811015)
- [S-(1,2-dichlorovinyl)cysteine affects the susceptibility to Lipopolysaccharides] which results in increased expression of IFI16 mRNA (PMID 35811015)
- S-(1,2-dichlorovinyl)cysteine inhibits the reaction [Lipopolysaccharides results in increased expression of IFI27 mRNA] (PMID 35811015)
- [S-(1,2-dichlorovinyl)cysteine affects the susceptibility to Lipopolysaccharides] which results in increased expression of IFI44 mRNA (PMID 35811015)
- S-(1,2-dichlorovinyl)cysteine inhibits the reaction [Lipopolysaccharides results in increased expression of IFI44L mRNA] (PMID 35811015)
- [S-(1,2-dichlorovinyl)cysteine affects the susceptibility to Lipopolysaccharides] which results in increased expression of IFIH1 mRNA (PMID 35811015)
- [S-(1,2-dichlorovinyl)cysteine co-treated with Lipopolysaccharides] results in increased expression of IFIT1 mRNA (PMID 35811015)
- S-(1,2-dichlorovinyl)cysteine inhibits the reaction [Lipopolysaccharides results in increased expression of IFIT1 mRNA] (PMID 35811015)
- [S-(1,2-dichlorovinyl)cysteine affects the susceptibility to Lipopolysaccharides] which results in increased expression of IFIT1P1 mRNA (PMID 35811015)
- [S-(1,2-dichlorovinyl)cysteine co-treated with Lipopolysaccharides] results in increased expression of IFIT1P1 mRNA (PMID 35811015)
- [S-(1,2-dichlorovinyl)cysteine co-treated with Lipopolysaccharides] results in increased expression of IFIT2 mRNA (PMID 35811015)
- S-(1,2-dichlorovinyl)cysteine inhibits the reaction [Lipopolysaccharides results in increased expression of IFIT2 mRNA] (PMID 35811015)
- [S-(1,2-dichlorovinyl)cysteine co-treated with Lipopolysaccharides] results in increased expression of IFIT3 mRNA (PMID 35811015)
- S-(1,2-dichlorovinyl)cysteine inhibits the reaction [Lipopolysaccharides results in increased expression of IFIT3 mRNA] (PMID 35811015)
- [S-(1,2-dichlorovinyl)cysteine affects the susceptibility to Lipopolysaccharides] which results in increased expression of IFIT5 mRNA (PMID 35811015)
- S-(1,2-dichlorovinyl)cysteine inhibits the reaction [Lipopolysaccharides results in increased expression of IFITM1 mRNA] (PMID 35811015)
- [S-(1,2-dichlorovinyl)cysteine co-treated with Lipopolysaccharides] results in increased expression of IFNB1 mRNA (PMID 35811015)
- S-(1,2-dichlorovinyl)cysteine inhibits the reaction [Lipopolysaccharides results in increased expression of IFNB1 mRNA] (PMID 35811015)
- S-(1,2-dichlorovinyl)cysteine inhibits the reaction [Lipopolysaccharides results in increased expression of IFNL1 mRNA] (PMID 35811015)
- [S-(1,2-dichlorovinyl)cysteine affects the susceptibility to Lipopolysaccharides] which results in increased expression of IGF2BP3 mRNA (PMID 35811015)
- [S-(1,2-dichlorovinyl)cysteine co-treated with Lipopolysaccharides] results in decreased expression of IGF2BP3 mRNA (PMID 35811015)
